Curated chemical-gene interactions, Comparative Toxicogenomics Database
Organism: Homo sapiens

The compound results in decreased activity of protein:
- ACHE (PMID 16807370)
- BCHE (PMID 16824336)
- CPE (PMID 17955620)

The compound results in decreased expression of protein:
- CD14, MERTK (PMID 39115886)
- PON1 (PMID 26340881)

The compound results in increased expression of protein:
- ARG2 (PMID 23557688)
- CD36 (PMID 39115886)

The compound analog results in decreased activity of protein:
- ACHE (PMID 20303930)

The compound metabolite binds to protein:
- BCHE (PMID 22989774)

The compound results in increased expression of mRNA:
- IL13 (PMID 23557688)

Interactions in context:
- ABCB1 gene SNP affects the susceptibility to the compound (PMID 26457621)
- ACHE protein mutant form results in decreased susceptibility to the compound (PMID 20005217)
- ACHE protein results in increased metabolism of the compound (PMID 22209767)
- asoxime chloride inhibits the reaction [the compound results in decreased activity of ACHE protein] (PMID 20096273)
- Atropine inhibits the reaction [[the compound results in decreased activity of ACHE protein] which results in increased abundance of Acetylcholine] (PMID 20105433)
- HLo 7 inhibits the reaction [the compound results in decreased activity of ACHE protein] (PMID 20096273)
- N,N'-monomethylenebis(pyridiniumaldoxime) inhibits the reaction [the compound results in decreased activity of ACHE protein] (PMID 20096273)
- [the compound results in decreased activity of ACHE protein] which results in increased abundance of Acetylcholine (PMID 20105433)
- Oximes inhibits the reaction [the compound results in decreased activity of ACHE protein] (PMID 20105433)
- pralidoxime inhibits the reaction [the compound results in decreased activity of ACHE protein] (PMID 20096273, 20156430)
- BCHE gene polymorphism results in increased susceptibility to the compound (PMID 17955620)
- BCHE protein affects the susceptibility to the compound (PMID 17955620)
- BCHE protein mutant form results in increased hydrolysis of the compound (PMID 18508040)
- BCHE protein results in increased metabolism of the compound (PMID 22209767)
- the compound inhibits the reaction [BCHE protein results in increased metabolism of Succinylcholine] (PMID 12190811, 2432808)
- the compound inhibits the reaction [CYP1A2 protein results in decreased methylation of and results in increased activity of Imipramine] (PMID 15922009)
- the compound inhibits the reaction [CYP2C19 protein results in decreased methylation of and results in increased activity of Imipramine] (PMID 15922009)
- the compound inhibits the reaction [CYP3A4 protein results in decreased methylation of and results in increased activity of Imipramine] (PMID 15922009)
- the compound results in increased expression of and results in increased activity of ODC1 protein (PMID 23557688)
- Oximes analog promotes the reaction [PON1 protein results in increased hydrolysis of and results in decreased activity of the compound] (PMID 25304213)
- PON1 gene SNP affects the susceptibility to the compound (PMID 26457621)
- PON1 protein affects the metabolism of the compound (PMID 15982977)
- PON1 protein polymorphism affects the susceptibility to the compound (PMID 25867687, 26340881)
- PON1 protein results in increased hydrolysis of and results in decreased activity of the compound (PMID 25304213)
- PON1 protein results in increased hydrolysis of the compound (PMID 22209767)
- PON1 protein results in increased metabolism of the compound (PMID 17078098)

Effects on cell and tissue processes:
- the compound results in decreased apoptotic cell clearance, in THP-1 Cells (PMID 39115886)
- the compound affects cholesterol metabolic process, in THP-1 Cells (PMID 39115886)
- [the compound affects cholesterol metabolic process] which results in increased abundance of Cholesterol, in THP-1 Cells (PMID 39115886)
- the compound results in decreased developmental process, in Brain (PMID 27153333)
- the compound results in decreased head development, in Head (PMID 27153333)
- the compound results in increased lipid droplet formation, in THP-1 Cells (PMID 39115886)
- the compound results in increased lipid droplet formation, in Macrophages, Cells, Cultured (PMID 39115886)
- the compound affects lysosome organization, in THP-1 Cells (PMID 39115886)
- [the compound affects lysosome organization] which affects the abundance of Red DND-99, in THP-1 Cells (PMID 39115886)
- the compound affects motor behavior, in Musculoskeletal System (PMID 27153333)
- the compound results in increased organophosphate metabolic process (PMID 21695029)
- the compound results in decreased phagocytosis, engulfment, in THP-1 Cells (PMID 39115886)
- the compound results in increased reactive oxygen species metabolic process, in THP-1 Cells (PMID 39115886)
- [the compound results in increased reactive oxygen species metabolic process] which results in increased abundance of Reactive Oxygen Species, in THP-1 Cells (PMID 39115886)
- the compound affects social behavior, in Brain (PMID 27153333)

Compound: Organophosphorus Compounds (MeSH D009943)
